2-Deoxy-scyllo-inosamine (cpd17701) in ModelSEED biochemistry

formula C6H14NO4, charge 1; SMILES [NH3+][C@H]1C[C@@H](O)[C@H](O)[C@@H](O)[C@@H]1O; InChIKey QXQNRSUOYNMXDL-KGJVWPDLSA-O

Synonyms: (1R,2S,3S,4R,5S)-5-aminocyclohexane-1,2,3,4-tetrol; (1S,2R,3S,4S,5R)-2,3,4,5-tetrahydroxycyclohexanaminium; 1-amino-1,2-dideoxy-scyllo-inositol; 2-deoxy-scyllo-inosaminium(1+)

KEGG C17580; MetaCyc CPD-14122; ChEBI 65003

Formed in:
- L-Glutamine + 2-Deoxyinosose <=> 2-Oxoglutaramate + 2-Deoxy-scyllo-inosamine (rxn15844, EC 2.6.1.-, 2.6.1.100)
Consumed in:
- NAD + 2-Deoxy-scyllo-inosamine <=> NADH + H+ + 2-Deoxy-3-keto-scyllo-inosamine (rxn15846, EC 1.1.1.-, 1.1.1.329)
- S-Adenosyl-L-methionine + 2-Deoxy-scyllo-inosamine => L-Methionine + H+ + 5'-Deoxyadenosine + 2-Deoxy-3-keto-scyllo-inosamine (rxn15847, EC 1.1.-.-, 1.1.99.-)
- 2-Deoxy-scyllo-inosamine + NAD-P-OR-NOP <=> H+ + 2-Deoxy-3-keto-scyllo-inosamine + NADH-P-OR-NOP (rxn23399, EC 1.1.1.-, 1.1.1.329)
- NADP + 2-Deoxy-scyllo-inosamine <=> NADPH + H+ + 2-Deoxy-3-keto-scyllo-inosamine (rxn37181, EC 1.1.1.-)